Organism: Prochlorococcus marinus (strain MIT 9211)

Sub-pathway: AMP from IMP
Step 1 of 2: Adenylosuccinate synthetase, gene purA (P9211_05071), UniProt A9BEC8, EC 6.3.4.4
  IMP + L-aspartate + GTP = N(6)-(1,2-dicarboxyethyl)-AMP + GDP + phosphate + 2 H(+) [RHEA:15753]
  Cofactors: Mg(2+)
  Location: Cytoplasm
  Evidence for the pathway: by sequence model

Pathway: AMP biosynthesis via de novo pathway (purine metabolism) in Prochlorococcus marinus (strain MIT 9211).
